An enzyme

## Reaction
  alpha-D-galactosyl-(1->3)-1D-myo-inositol + sucrose = myo-inositol + raffinose

## Reactions in KEGG
  Galactinol + Sucrose <=> myo-Inositol + Raffinose (R06071)
  alpha-D-Galactosyl-(1->3)-1D-myo-inositol + Sucrose <=> myo-Inositol + Raffinose (R02411)

## Substrates
  alpha-D-galactosyl-(1->3)-1D-myo-inositol; sucrose

## Products
  myo-inositol; raffinose

## Pathways
  Galactose metabolism (map00052)
  Metabolic pathways (map01100)

This enzyme is galactinol---sucrose galactosyltransferase.
EC 2.4.1.82
Class: Transferases > Glycosyltransferases > Hexosyltransferases
Systematic name: alpha-D-galactosyl-(1->3)-1D-myo-inositol:sucrose 6-alpha-D-galactosyltransferase
Also called: 1-alpha-D-galactosyl-myo-inositol:sucrose 6-alpha-D-galactosyltransferase; alpha-D-galactosyl-(1->3)-myo-inositol:sucrose 6-alpha-D-galactosyltransferase; raffinose synthase; RafS

## Comment
  4-Nitrophenyl alpha-D-galactopyranoside can also act as donor. The enzyme also catalyses an exchange reaction between raffinose and sucrose (cf. EC 2.4.1.123, inositol 3-alpha-galactosyltransferase).

## Orthologs
  raffinose synthase (K06617): Arabidopsis SIP1, SIP2, DIN10

## History
  EC 2.4.1.82 created 1976, modified 2003

## References
  Lehle L and Tanner W. The function of myo-inositol in the biosynthesis of raffinose. Purification and characterization of galactinol:sucrose 6-galactosyltransferase from Vicia faba seeds. Eur J Biochem 38:103-10 (1973) PMID:4774118
  Lehle L et al. Myo-inositol, a cofactor in the biosynthesis of raffinose. Hoppe Seylers Z Physiol Chem 351:1494-8 (1970) PMID:5491608
